Fe(II)-[cytochrome cL] (cpd42396) in ModelSEED biochemistry

Formed in:
- 1-Alcohol + 2 Fe(III)-[cytochrome cL] <=> 2 H+ + an_aldehyde + 2 Fe(II)-[cytochrome cL] (rxn53059)
- Methanol + 2 Fe(III)-[cytochrome cL] <=> Formaldehyde + 2 H+ + 2 Fe(II)-[cytochrome cL] (rxn53060)
- H2O + Methanol + 4 Fe(III)-[cytochrome cL] <=> Formate + 5 H+ + 4 Fe(II)-[cytochrome cL] (rxn54064)